MRPL27: pathway-derived functional interactions
Reactome functional interaction network. Organism: Homo sapiens.

MRPL27 is acted on by [catalysis, same complex, shared input] AURKAIP1, CHCHD1, DAP3, ERAL1, KGD4, MRPS10, MRPS11, MRPS12, MRPS14, MRPS15, MRPS16, MRPS17, MRPS18A, MRPS18B, MRPS18C, MRPS2, MRPS21, MRPS22, MRPS23, MRPS24, MRPS25, MRPS26, MRPS27, MRPS28, MRPS30, MRPS31, MRPS33, MRPS34, MRPS35, MRPS5, MRPS6, MRPS7, MRPS9, PTCD3.
MRPL27 is acted on by [catalysis, shared input] MTIF2, MTIF3.
MRPL27 is functionally linked, without direction, to [same complex, shared input] GFM1, GFM2, MRPL58, MRRF, MTRF1L, TUFM.
MRPL27 is functionally linked, without direction, to [same complex] GADD45GIP1, MRPL1, MRPL10, MRPL11, MRPL12, MRPL13, MRPL14, MRPL15, MRPL16, MRPL17, MRPL18, MRPL19, MRPL2, MRPL20, MRPL21, MRPL22, MRPL23, MRPL24, MRPL28, MRPL3, MRPL30, MRPL32, MRPL33, MRPL34, MRPL35, MRPL36, MRPL37, MRPL38, MRPL39, MRPL4, MRPL40, MRPL41, MRPL42, MRPL43, MRPL44, MRPL45, MRPL46, MRPL47, MRPL48, MRPL49, MRPL50, MRPL51, MRPL52, MRPL53, MRPL54, MRPL55, MRPL57, MRPL9, OXA1L.